Pathway figure: Autophagy in cigarette smoke-induced chronic obstructive pulmonary disease
Paper: Autophagy in cigarette smoke-induced chronic obstructive pulmonary disease. Stefan W Ryter, et al. Expert Rev Respir Med. ;4(5):573-584. PMC3081520, Figure 4
Text mining of the figure suggests these Homo sapiens genes: ATG7, ATG14, ATG5, ATG12, FADD

Caption: Autophagosome formation requires two ubiquitin-like conjugation systems: the Atg8 (LC3) conjugation system and the Atg5–Atg12 conjugation system. Conjugation of LC3 with PE is a major indicator of autophagosome formation. Our recent studies indicate a possible pro-apoptotic interaction of LC3B with the Fas-dependent extrinsic apoptotic pathway in the CS exposure model []. Atg5 possibly links to cell death through interaction with FADD. A calpain-dependent truncation production of Atg5 (tAtg5) may act as a pro-apoptotic factor. Beclin 1 forms binding complexes with anti-apoptotic molecules Bcl-2 and Bcl-XL. These interactions generally inhibit autophagy by suppressing Beclin 1-dependent signaling and may influence the outcome of autophagy-associated cell death.FADD: Fas-associated death domain; LC: Light chain; PE: Phosphatidylethanolamine.
